DNA Polymerase θ: A Cancer Drug Target with Reverse Transcriptase Activity
DNA Polymerase θ: A Cancer Drug Target with Reverse Transcriptase Activity. Xiaojiang S. Chen, et al. Genes (Basel). 2021 Aug;12(8):1146. PMC8391894, F2

Model of Polθ dependency in HR-deficient cells. (A) DSBs are predominantly repaired in S/G2 cell cycle phases by accurate HR, which is promoted by BRCA1/2, RAD51, and associated proteins. Polθ-dependent MMEJ serves as a backup DSB repair pathway that acts on 3′ ssDNA overhangs and causes large indels. (B) HR-deficient cells rely on Polθ-dependent MMEJ for DSB repair and cell survival. (C) Inactivation or suppression of Polθ causes synthetic lethality in HR-deficient cells as a result of insufficient DNA repair.

Automatic matches of the figure's words to Homo sapiens gene names (unchecked): DNA2, EXO1, BRCA1, RAD51, POLE
